A logical model

Compartments: extracellular; cytosol

Species
- EGF: symbol S_19; in extracellular; fixed. Epidermal growth factor UniProt ID: P01133 Gene Name: EGF Gene ID: 1950
- MEK1: symbol S_1; in cytosol; initial 0; levels 0-1. Mitogen-activated protein kinase kinase 1 [Homo sapiens(human)]
- CycE1: symbol S_2; in cytosol; initial 0; levels 0-1. Cyclin E1 [Homo sapiens (human)]
- Akt1: symbol S_3; in cytosol; initial 0; levels 0-1. v-akt murine thymoma viral oncogene homolog 1 [Homo sapiens(human)]
- ErbB3: symbol S_4; in cytosol; initial 0; levels 0-1. v-erb-b2 erythroblastic leukemia viral oncogene homolog 3 (avian) Receptor tyrosine-protein kinase erbB-3
- ErbB1_3: symbol S_5; in cytosol; initial 0; levels 0-1. Heterodimer composed of ErbB1-and ErbB3-receptor: Epidermal growth factor receptor UniProt ID: P00533
- ErbB1_2: symbol S_6; in cytosol; initial 0; levels 0-1. Heterodimer composed of ErbB1-and ErbB2-receptor: Epidermal growth factor receptor UniProt ID: P00533
- pRB: symbol S_7; in cytosol; initial 0; levels 0-1. Retinoblastoma 1 [Homo sapiens(human)]
- IGF1R: symbol S_8; in cytosol; initial 0; levels 0-1. Insulin-like growth factor 1 receptor [Homo sapiens (human)]
- CDK2: symbol S_9; in cytosol; initial 0; levels 0-1. Cyclin-dependent kinase 2 [Homo sapiens(human)]
- ERa: symbol S_10; in cytosol; initial 0; levels 0-1. Estrogen receptor 1 [Homo sapiens (human)]
- p27: symbol S_11; in cytosol; initial 0; levels 0-1. cyclin-dependent kinase inhibitor 2B (CDKN2B) UniProt Accession ID: P42772 cyclin-dependent kinase inhibitor 1A (CDKN1A) UniProt Accession ID: Q6FI05 cyclin-dependent kinase inhibitor 1B (CDKN1B) UniProt
- cMYC: symbol S_12; in cytosol; initial 0; levels 0-1. v-myc myelocytomatosis viral oncogene homolog UniProt ID: P01106
- CDK4: symbol S_13; in cytosol; initial 0; levels 0-1. Cyclin-dependent kinase 4 [Homo sapiens(human)]
- ErbB2: symbol S_14; in cytosol; initial 0; levels 0-1. v-erb-b2 erythroblastic leukemia viral oncogene homolog 2, neuro/glioblastoma derived oncogene homolog (avian)
- CycD1: symbol S_15; in cytosol; initial 0; levels 0-1. Cyclin D1 [Homo sapiens
- ErbB1: symbol S_16; in cytosol; initial 0; levels 0-1. Epidermal growth factor receptor UniProt ID: P00533 Gene Name: EGFR
- CDK6: symbol S_17; in cytosol; initial 0; levels 0-1. cyclin-dependent kinase 6 [Homo sapiens (human)]
- p21: symbol S_18; in cytosol; initial 0; levels 0-1. Cyclin-dependent kinase inhibitor 1A (p21, Cip1) [Homo sapiens(human)]
- ErbB2_3: symbol S_20; in cytosol; initial 0; levels 0-1. Heterodimer composed of ErbB1-and ErbB2-receptor: Receptor tyrosine-p

Logical rules
- MEK1: level 1 if S_5 = 1 or S_20 = 1 or S_16 = 1 or S_8 = 1 or S_6 = 1; otherwise 0
   inputs: ErbB1 (activates), IGF1R (activates), ErbB1_2 (activates), ErbB2_3 (activates), ErbB1_3 (activates)
   Mek1 can be activated by ErbB1, ErbB1_2, ErbB1_3, ErbB2_3, or IGF1R [1].
- CycE1: level 1 if S_12 = 1; otherwise 0
   inputs: cMYC (activates)
   cMYC activates CycE1 [1].
- Akt1: level 1 if S_16 = 1 or S_6 = 1 or S_8 = 1 or S_20 = 1 or S_5 = 1; otherwise 0
   inputs: ErbB1 (activates), IGF1R (activates), ErbB1_2 (activates), ErbB2_3 (activates), ErbB1_3 (activates)
- ErbB3: level 1 if S_19 = 1; otherwise 0
   inputs: EGF (activates)
   EGF activates ErbB3 [1].
- ErbB1_3: level 1 if S_16 = 1 and S_4 = 1; otherwise 0
   inputs: ErbB1 (activates), ErbB3 (activates)
   ErbB1 and ErbB3 are both required to activate ErbB1_3 [1].
- ErbB1_2: level 1 if S_16 = 1 and S_14 = 1; otherwise 0
   inputs: ErbB1 (activates), ErbB2 (activates)
   ErbB1 and ErbB2 are both required to activate ErbB1_2 [1].
- pRB: level 1 if S_13 = 1 and S_17 = 1 or S_9 = 1 and S_17 = 1 and S_13 = 1; otherwise 0
   inputs: CDK6 (activates), CDK2 (activates), CDK4 (activates)
   The hyperphosphorylated form of pRB (represented as just pRB in this model) can be activated by the joint activity of CDK4 and CDK6 or alternately by the joint activity of CDK4, CDK6 and CDK2 [1].
- IGF1R: level 1 if S_3 = 1 and not (S_20 = 1) or S_10 = 1 and not (S_20 = 1); otherwise 0
   inputs: Akt1 (activates), ErbB2_3 (inhibits), ERa (activates)
   IGF1R can be activated by Akt1 or ERa. ErbB2_3 is an inhibitor of IGF1R and is dominant over both activators [1].
- CDK2: level 1 if S_2 = 1 and not (S_11 = 1 or S_18 = 1); otherwise 0
   inputs: CycE1 (activates), p27 (inhibits), p21 (inhibits)
   CDK2 is activated by CycE1. CDK2 is inhibited by both p21 and p27 independently. Each inhibitor is sufficient for the repression of CDK2 activity [1].
- ERa: level 1 if S_3 = 1 or S_1 = 1; otherwise 0
   inputs: MEK1 (activates), Akt1 (activates)
   Akt1 or Mek1 can each individually activate ERa [1].
- p27: level 1 if S_10 = 1 and not (S_12 = 1 or S_13 = 1 or S_3 = 1 or S_9 = 1); otherwise 0
   inputs: CDK2 (inhibits), CDK4 (inhibits), cMYC (inhibits), Akt1 (inhibits), ERa (activates)
   ERa activates p27. Akt1, CDK2, CDK4, and cMYC are all inhibitors of p27 and each one is individually sufficient to inhibit ERa's activation of p27 [1].
- cMYC: level 1 if S_10 = 1 or S_3 = 1 or S_1 = 1; otherwise 0
   inputs: MEK1 (activates), Akt1 (activates), ERa (activates)
   AKT1 or ERa or MEK1 can each independently activate cMYC [1].
- CDK4: level 1 if S_15 = 1 and not (S_18 = 1 or S_11 = 1); otherwise 0
   inputs: CycD1 (activates), p21 (inhibits), p27 (inhibits)
   CDK4 is activated by CycD1 and inhibited by p21 or p27. Both p21 and p27's negative activity s dominant over CycD1 [1].
- ErbB2: level 1 if S_19 = 1; otherwise 0
   inputs: EGF (activates)
   EGF activates ErbB2 [1].
- CycD1: level 1 if S_1 = 1 and S_10 = 1 and S_12 = 1 or S_3 = 1 and S_10 = 1 and S_12 = 1; otherwise 0
   inputs: MEK1 (activates), cMYC (activates), Akt1 (activates), ERa (activates)
   ERa and cMYC are both required for activation of CycD1. In addition, either AKT1 or MEK1 are required to activate CycD1 [1].
- ErbB1: level 1 if S_19 = 1; otherwise 0
   inputs: EGF (activates)
   ErbB1 is activated by EGF [1].
- CDK6: level 1 if S_15 = 1; otherwise 0
   inputs: CycD1 (activates)
   CDK6 is activated by CycD1 [1].
- p21: level 1 if S_10 = 1 and not (S_3 = 1 or S_12 = 1 or S_13 = 1); otherwise 0
   inputs: CDK4 (inhibits), cMYC (inhibits), Akt1 (inhibits), ERa (activates)
   p21 is activated by ERa. Akt1, CDK4, and cMYC are all inhibitors of p21 and each are sufficient to suppress the activation of ER1 [1].
- ErbB2_3: level 1 if S_14 = 1 and S_4 = 1; otherwise 0
   inputs: ErbB2 (activates), ErbB3 (activates)
   ErbB2_3 is activated by ErbB2 and ErbB3 [1].

This is Mammalian Cell Cycle (SBML model, repository KevinJChen/cellcollective).

Publication: PMID 19118495

BACKGROUND: In breast cancer, overexpression of the transmembrane tyrosine kinase ERBB2 is an adverse prognostic marker, and occurs in almost 30% of the patients. For therapeutic intervention, ERBB2 is targeted by monoclonal antibody trastuzumab in adjuvant settings; however, de novo resistance to this antibody is still a serious issue, requiring the identification of additional targets to overcome resistance. In this study, we have combined computational simulations, experimental testing of simulation results, and finally reverse engineering of a protein interaction network to define potential therapeutic strategies for de novo trastuzumab resistant breast cancer. RESULTS: First, we employed Boolean logic to model regulatory interactions and simulated single and multiple protein loss-of-functions. Then, our simulation results were tested experimentally by producing single and double knockdowns of the network components and measuring their effects on G1/S transition during cell cycle progression. Combinatorial targeting of ERBB2 and EGFR did not affect the response to trastuzumab in de novo resistant cells, which might be due to decoupling of receptor activation and cell cycle progression. Furthermore, examination of c-MYC in resistant as well as in sensitive cell lines, using a specific chemical inhibitor of c-MYC (alone or in combination with trastuzumab), demonstrated that both trastuzumab sensitive and resistant cells responded to c-MYC perturbation. CONCLUSION: In this study, we connected ERBB signaling with G1/S transition of the cell cycle via two major cell signaling pathways and two key transcription factors, to model an interaction network that allows for the identification of novel targets in the treatment of trastuzumab resistant breast cancer. Applying this new strategy, we found that, in contrast to trastuzumab sensitive breast cancer cells, combinatorial targeting of ERBB receptors or of key signaling intermediates does not have potential for treatment of de novo trastuzumab resistant cells. Instead, c-MYC was identified as a novel potential target protein in breast cancer cells.